1 reaction in ModelSEED biochemistry, ordered through shared intermediates.

1. rxn00711 | UMP:diphosphate phospho-alpha-D-ribosyltransferase | PPi + UMP <=> Uracil + PRPP | EC 2.4.2.9

The MetaCyc pathway above is pyrimidine nucleobases salvage I.
Classes: Pyrimidine Nucleotide Salvage; Pyrimidine Nucleotide Biosynthesis; Nucleoside and Nucleotide Biosynthesis
Contained in: pyrimidine nucleobases salvage II; superpathway of pyrimidine nucleobases salvage; superpathway of pyrimidine ribonucleosides salvage